Caption: Electrocatalytic conversion pathways of glycerol to various chemicals
Paper: Electrosynthesis
of Chemicals from Biomass Glycerol. Haoyuan Chi, et al. JACS Au. 2025 Jul 05;5(7). PMC12308388, F1
Pathway figure: Electrosynthesis of Chemicals from Biomass Glycerol
